Relations of Homo sapiens LINC02226 in Comparative Toxicogenomics Database, through Pathway Commons

LINC02226 is affected by 4,4'-sulfonyldiphenol [PMID 31601247]; benzo[a]pyrene [PMID 30157460].